Reaction: Heptosyl heptosyl kdo2 lipidA + ADP = Heptosyl kdo2 lipidA + ADP-L-glycero-beta-D-manno-heptose
Not balanced or not checked.

The same reaction in each source database:
- BiGG: ADP C10H12N5O10P2 + H+ + Heptosyl heptosyl kdo2 lipidA C124H200N2O51P2 = ADP-L-glycero-D-manno-heptose + Heptosyl kdo2 lipidA C117H208N2O45P2

Names: heptosyltransferase II LPS core synthesis

Source identifiers: BiGG HEPTA2
MetaNetX MNXR158143
